A drug

Properties:
- Formula: C11H14N2O
- Exact mass: 190.1106
- Mol weight: 190.24
- Source: Laburnum anagyroides

Efficacy:
- Smoking cessation adjunct

Pathways of the targets:
- Neuroactive ligand-receptor interaction (hsa04080)
- Cholinergic synapse (hsa04725)

Class:
- Neuropsychiatric agent
- DG01715  Drugs for nicotine dependence

This drug is Cytisinicline (USAN).
KEGG drug D07770
Also called: Cytisine; Tabex (TN)

Classification:
- Anatomical Therapeutic Chemical (ATC) classification > N NERVOUS SYSTEM > N07 OTHER NERVOUS SYSTEM DRUGS > N07B DRUGS USED IN ADDICTIVE DISORDERS > N07BA Drugs used in nicotine dependence > N07BA04 Cytisinicline
- Drug groups > Neuropsychiatric agent > DG01715  Drugs for nicotine dependence
- Target-based classification of drugs > Ion channels > Ligand-gated ion channels > Acetylcholine (nicotinic) > CHRN

Comment:
- Alkaloid
- Same as: C10763
- ATC code: N07BA04

Cross-references:
- CAS: 485-35-8
- PubChem: 96024468
- ChEBI: 4055
- LigandBox: D07770
- NIKKAJI: J9.571K
